EC 3.2.1.37: xylan 1,4-beta-xylosidase (BRENDA) (part 3 of 11)
Reaction: Hydrolysis of (1->4)-beta-D-xylans, to remove successive D-xylose residues from the non-reducing termini

Protein in Penicillium wortmanni: four different isoenzymes [Win 1988, Matsuo 1987]; studied in [Claeyssens 1978]
Natural substrates and products in Penicillium wortmanni: xylobiose + H2O -> beta-D-xylose + D-xylose [Win 1988]; xylan + H2O -> beta-D-xylose + ? [Matsuo 1987]; xylobiose + H2O -> beta-D-xylose + D-xylose (transxylosylation activity) [Matsuo 1987]; xylobiose + H2O -> beta-D-xylose + D-xylose (four isoenzymes divided into three groups of action patterns) [Matsuo 1987]; xylan + H2O -> beta-D-xylose + ? (low activity) [Claeyssens 1978]; xylo-oligosaccharides + H2O -> beta-D-xylose + ? (operating by a double-inversion mechanism) [Claeyssens 1978]
Substrates and products in Penicillium wortmanni: beta(1-4)xylobiose + H2O -> beta-D-xylose + beta(1-3)xylobiose + beta(1-4)xylotriose + O-beta-D-xylopyranosyl(1-3)-O-beta-D-xylopyranosyl(1-4)-D-xylopyranose + O-beta-D-xylopyranosyl(1-4)[O-beta-D-xylopyranosyl(1-3)]O-beta-D-xylopyranosyl(1-4)-D-xylopyranose (product: transxylosylation products) [Win 1988]; p-nitrophenyl beta-D-xyloside + H2O -> p-nitrophenol + beta-D-xylose [Win 1988, Matsuo 1987]; benzyl-beta-D-xyloside + H2O -> phenol + beta-D-xylose (low activity for xylosidases-2,-3,-4, 45% activity for xylosidase-1) [Matsuo 1987]; butyl-beta-D-xyloside -> butanol + beta-D-xylose (low activity) [Matsuo 1987]; cyclohexyl-beta-D-xyloside + H2O -> cyclohexanol + beta-D-xylose (50% activity compared to that for xylobiose) [Matsuo 1987]; methyl-beta-D-xyloside + H2O -> beta-D-xylose + methanol (very low activity) [Matsuo 1987]; methyl-beta-D-xyloside + H2O -> ? (very low activity) [Matsuo 1987]; 2,4-dinitrophenyl beta-D-xylopyranoside + H2O -> 2,4-dinitrophenol + beta-D-xylopyranose [Claeyssens 1978]; 2,4-dinitrophenyl-1-thio-beta-D-xylopyranoside + H2O -> 2,4-dinitrophenol + 1-thio-beta-D-xylopyranose [Claeyssens 1978]; methyl beta-D-xylopyranoside + H2O -> methanol + beta-D-xylopyranose [Claeyssens 1978]; n-pentyl beta-D-xylopyranoside + H2O -> n-pentanol + beta-D-xylopyranose [Claeyssens 1978]; p-nitrophenyl alpha-L-arabinopyranoside + H2O -> p-nitrophenol + alpha-L-arabinopyranose [Claeyssens 1978]; p-nitrophenyl beta-D-xylopyranoside + H2O -> p-nitrophenol + beta-D-xylopyranose [Claeyssens 1978]; phenyl beta-D-xylopyranoside + methanol -> methyl beta-D-xylopyranoside + phenol (in the presence of 1 M methanol, transxylosylation activity) [Claeyssens 1978]
Inhibitors (-) in Penicillium wortmanni: Fe3+ (72-79% remaining activity for four isoenzymes) [Matsuo 1987]; Hg2+ (strong inhibition for all four isoenzymes) [Matsuo 1987]; N-bromosuccinimide (complete inhibition for all four isoenzymes) [Matsuo 1987]; N-bromosuccinimide (strong inhibition) [Claeyssens 1978]
KM in Penicillium wortmanni: 1 mM for xylobiose (beta-xylosidase-3) [Matsuo 1987]; 2.3 mM for xylobiose (beta-xylosidase-2) [Matsuo 1987]; 3.3 mM for xylobiose (beta-xylosidase-4) [Matsuo 1987]; 4.2 mM for xylobiose (beta-xylosidase-1) [Matsuo 1987]; 0.12 mM for p-nitrophenyl beta-D-xylopyranoside [Claeyssens 1978]; 0.15 mM for 2,4-dinitrophenyl beta-D-xylopyranoside [Claeyssens 1978]; 0.2 mM for 2,4-dinitrophenyl 1-thio-beta-D-xylopyranoside [Claeyssens 1978]; 0.3 mM for n-pentyl beta-D-xylopyranoside [Claeyssens 1978]; 1.4 mM for methyl beta-D-xylopyranoside [Claeyssens 1978]; 2.4 mM for p-nitrophenyl alpha-L-arabinopyranoside [Claeyssens 1978]
Specific activity in Penicillium wortmanni: 22 µmol/min/mg [Win 1988]; 22 µmol/min/mg (beta-xylosidase-1) [Matsuo 1987]; 30.5 µmol/min/mg (beta-xylosidase-4) [Matsuo 1987]; 40 µmol/min/mg (beta-xylosidase-2) [Matsuo 1987]; 61.2 µmol/min/mg (beta-xylosidase-3) [Matsuo 1987]
Localisation in Penicillium wortmanni: extracellular [Win 1988, Matsuo 1987, Claeyssens 1978]
Source tissue in Penicillium wortmanni: cell culture [Win 1988, Matsuo 1987]; cell culture (synthesis induced by methyl-beta- or methyl-alpha-D-xylopyranoside) [Claeyssens 1978]
Subunits in Penicillium wortmanni: dimer (2 * 101000, xylosidase-3, SDS-PAGE) [Matsuo 1987]; dimer (2 * 105000, xylosidase-2, SDS-PAGE) [Matsuo 1987]; dimer (2 * 100000, xylosidase-4, SDS-PAGE) [Matsuo 1987]; monomer (1 * 110000, xylosidase-1, SDS-PAGE, gel filtration) [Matsuo 1987]; monomer (1 * 100000, SDS-PAGE, gel filtration) [Claeyssens 1978]
Molecular weight in Penicillium wortmanni: 100000 Da (2 * 100000, xylosidase-4, SDS-PAGE) [Matsuo 1987]; 101000 Da (2 * 101000, xylosidase-3, SDS-PAGE) [Matsuo 1987]; 105000 Da (2 * 105000, xylosidase-2, SDS-PAGE) [Matsuo 1987]; 110000 Da (xylosidase-1, SDS-PAGE, gel filtration) [Matsuo 1987]; 180000 Da (xylosidase-4, SDS-PAGE, gel filtration) [Matsuo 1987]; 195000 Da (xylosidase-2, SDS-PAGE, gel filtration) [Matsuo 1987]; 210000 Da (xylosidase-3, SDS-PAGE, gel filtration) [Matsuo 1987]; 100000 Da (gel filtration, sucrose density gradient centrifugation, SDS-PAGE) [Claeyssens 1978]
pH optimum in Penicillium wortmanni: 3-4 (beta-xylosidases-2,-3,-4) [Matsuo 1987]; 4-4.5 (beta-xylosidase-1) [Matsuo 1987]; 3.3-4 [Claeyssens 1978]
Temperature optimum in Penicillium wortmanni: 55 °C (beta-xylosidase-1) [Matsuo 1987]; 60-65 °C (beta-xylosidase-3) [Matsuo 1987]; 65 °C (beta-xylosidases-2 and -4) [Matsuo 1987]
pH stability in Penicillium wortmanni: 5-6 (most stable within) [Claeyssens 1978]
Thermal stability in Penicillium wortmanni: 45 °C (stable up to for xylosidases-1,-3 and -4) [Matsuo 1987]; 60 °C (xylosidase-2, stable up to) [Matsuo 1987]
Purification in Penicillium wortmanni: to homogeneity [Win 1988, Claeyssens 1978]; separation of four isoenzymes to homogeneity [Matsuo 1987]
Names used in Penicillium wortmanni: beta-xylosidase-1 [Win 1988, Matsuo 1987]; beta-xylosidase-2 [Matsuo 1987]; beta-xylosidase-3 [Matsuo 1987]; beta-xylosidase-4 [Matsuo 1987]

Protein in Talaromyces amestolkiae: A0A0H3W535 [Nieto-Dominguez 2015]
Substrates and products in Talaromyces amestolkiae: 4-nitrophenyl alpha-L-arabinofuranoside + H2O -> 4-nitrophenol + L-arabinofuranose [Nieto-Dominguez 2015]; 4-nitrophenyl alpha-L-arabinopyranoside + H2O -> 4-nitrophenol + L-arabinopyranose [Nieto-Dominguez 2015]; 4-nitrophenyl beta-D-xylopyranoside + H2O -> 4-nitrophenol + D-xylopyranose [Nieto-Dominguez 2015]; 4-nitrophenyl beta-D-xylopyranoside + xylobiose -> 4-nitrophenol + xylotriose [Nieto-Dominguez 2015]; 4-nitrophenyl beta-D-xylopyranoside + xylotriose -> 4-nitrophenol + xylotetraose [Nieto-Dominguez 2015]; beechwood xylan + H2O -> D-xylose + ? [Nieto-Dominguez 2015]; no activity with 4-nitrophenyl beta-D-glucopyranoside, 2-nitrophenyl beta-D-glucopyranoside, 4-nitrophenyl alpha-D-glucopyranoside, 4-nitrophenyl alpha-L-rhamnopyranoside, 4-nitrophenyl beta-D-galactopyranoside, and 4-nitrophenyl beta-D-fucopyranoside [Nieto-Dominguez 2015]; xylan + H2O -> ? [Nieto-Dominguez 2015]; xylobiose + H2O -> 2 D-xylose [Nieto-Dominguez 2015]; xylohexaose + H2O -> 6 D-xylose [Nieto-Dominguez 2015]; xylopentaose + H2O -> 5 D-xylose [Nieto-Dominguez 2015]; xylotetraose + 3 H2O -> 4 D-xylose [Nieto-Dominguez 2015]; xylotriose + H2O -> 3 D-xylose [Nieto-Dominguez 2015]
Metals and ions in Talaromyces amestolkiae: Al3+ (about 120% activity at 5 mM in acetate buffer) [Nieto-Dominguez 2015]; Co2+ (about 110% activity at 5 mM in acetate buffer) [Nieto-Dominguez 2015]; Fe2+ (about 125% activity at 5 mM in acetate buffer) [Nieto-Dominguez 2015]; Mg2+ (about 110% activity at 5 mM in acetate buffer) [Nieto-Dominguez 2015]
Inhibitors (-) in Talaromyces amestolkiae: Ag+ (about 50% residual activity at 5 mM in acetate buffer) [Nieto-Dominguez 2015]; Cu2+ (about 75% residual activity at 5 mM in acetate buffer) [Nieto-Dominguez 2015]; D-xylose (product inhibition) [Nieto-Dominguez 2015]; Hg2+ (about 10% residual activity at 5 mM in acetate buffer) [Nieto-Dominguez 2015]; absence of inhibition in the presence of EDTA, dithiothreitol, and 2-mercaptoethanol [Nieto-Dominguez 2015]; Ni2+ (about 75% residual activity at 5 mM in acetate buffer) [Nieto-Dominguez 2015]; Pb2+ (about 90% residual activity at 5 mM in citrate buffer) [Nieto-Dominguez 2015]
Ki in Talaromyces amestolkiae: 1.7 mM for D-xylose (pH and temperature not specified in the publication) [Nieto-Dominguez 2015]
KM in Talaromyces amestolkiae: 0.17 mM for 4-nitrophenyl beta-D-xylopyranoside (at pH 3.0 and 50°C) [Nieto-Dominguez 2015]; 0.2 mM for xylotetraose (at pH 3.0 and 50°C) [Nieto-Dominguez 2015]; 0.2 mM for xylopentaose (at pH 3.0 and 50°C) [Nieto-Dominguez 2015]; 0.22 mM for xylotriose (at pH 3.0 and 50°C) [Nieto-Dominguez 2015]; 0.22 mM for xylohexaose (at pH 3.0 and 50°C) [Nieto-Dominguez 2015]; 0.48 mM for xylobiose (at pH 3.0 and 50°C) [Nieto-Dominguez 2015]; 3.6 mM for 4-nitrophenyl alpha-L-arabinopyranoside (at pH 3.0 and 50°C) [Nieto-Dominguez 2015]; 5.8 mM for 4-nitrophenyl alpha-L-arabinofuranoside (at pH 3.0 and 50°C) [Nieto-Dominguez 2015]
kcat in Talaromyces amestolkiae: 32 s-1 for xylohexaose (at pH 3.0 and 50°C) [Nieto-Dominguez 2015]; 39.2 s-1 for xylopentaose (at pH 3.0 and 50°C) [Nieto-Dominguez 2015]; 51.2 s-1 for xylotetraose (at pH 3.0 and 50°C) [Nieto-Dominguez 2015]; 66.1 s-1 for xylotriose (at pH 3.0 and 50°C) [Nieto-Dominguez 2015]; 143 s-1 for 4-nitrophenyl alpha-L-arabinofuranoside (at pH 3.0 and 50°C) [Nieto-Dominguez 2015]; 173 s-1 for 4-nitrophenyl beta-D-xylopyranoside (at pH 3.0 and 50°C) [Nieto-Dominguez 2015]; 183 s-1 for xylobiose (at pH 3.0 and 50°C) [Nieto-Dominguez 2015]; 220 s-1 for 4-nitrophenyl alpha-L-arabinopyranoside (at pH 3.0 and 50°C) [Nieto-Dominguez 2015]; 229 s-1 for beechwood xylan (at pH 3.0 and 50°C) [Nieto-Dominguez 2015]
kcat/KM in Talaromyces amestolkiae: 25 mM-1 s-1 for 4-nitrophenyl alpha-L-arabinofuranoside (at pH 3.0 and 50°C) [Nieto-Dominguez 2015]; 62 mM-1 s-1 for 4-nitrophenyl alpha-L-arabinopyranoside (at pH 3.0 and 50°C) [Nieto-Dominguez 2015]; 140 mM-1 s-1 for xylohexaose (at pH 3.0 and 50°C) [Nieto-Dominguez 2015]; 200 mM-1 s-1 for xylopentaose (at pH 3.0 and 50°C) [Nieto-Dominguez 2015]; 260 mM-1 s-1 for xylotetraose (at pH 3.0 and 50°C) [Nieto-Dominguez 2015]; 290 mM-1 s-1 for xylotriose (at pH 3.0 and 50°C) [Nieto-Dominguez 2015]; 380 mM-1 s-1 for xylobiose (at pH 3.0 and 50°C) [Nieto-Dominguez 2015]; 1000 mM-1 s-1 for 4-nitrophenyl beta-D-xylopyranoside (at pH 3.0 and 50°C) [Nieto-Dominguez 2015]
Expression in Talaromyces amestolkiae: up-regulated (the expression of the enzyme can be induced by 1% (w/v) Avicel, 1% (w/v) D-xylose, or 1-3% (w/v) beechwood xylan) [Nieto-Dominguez 2015]
Source tissue in Talaromyces amestolkiae: mycelium [Nieto-Dominguez 2015]
Post-translational modification in Talaromyces amestolkiae: glycoprotein [Nieto-Dominguez 2015]
Subunits in Talaromyces amestolkiae: homodimer (2 * 100000, SDS-PAGE) [Nieto-Dominguez 2015]; homodimer (2 * 102275, MALDI-TOF mass spectrometry) [Nieto-Dominguez 2015]; homodimer (2 * 84374, calculated from amino acid sequence) [Nieto-Dominguez 2015]
Molecular weight in Talaromyces amestolkiae: 200000 Da (gel filtration) [Nieto-Dominguez 2015]
pH optimum in Talaromyces amestolkiae: 3 [Nieto-Dominguez 2015]
pH range in Talaromyces amestolkiae: 2.2-5.5 (about 95% activity at pH 2.2, 100% activity at pH 3.0, about 90% activity at pH 4.0, about 55% activity at pH 5.5, about 42% activity at pH 6.0, about 12% activity at pH 7.0) [Nieto-Dominguez 2015]
Temperature optimum in Talaromyces amestolkiae: 70 °C [Nieto-Dominguez 2015]
Temperature range in Talaromyces amestolkiae: 50-70 °C (more than 50% activity between 50 and 70°C) [Nieto-Dominguez 2015]
pI in Talaromyces amestolkiae: 7.6 (isoelectric focusing) [Nieto-Dominguez 2015]
pH stability in Talaromyces amestolkiae: 2.2-9 (the enzyme retains more than 80% activity after 72 h at pH 2.2-9.0) [Nieto-Dominguez 2015]
Thermal stability in Talaromyces amestolkiae: 30-50 °C (the enzyme retains more than 70% activity and more than 50% activity after 72 h at 30-40 or 50°C, respectively) [Nieto-Dominguez 2015]
Cloning in Talaromyces amestolkiae: expressed in Escherichia coli DH5alpha cells [Nieto-Dominguez 2015]
Purification in Talaromyces amestolkiae: HiTrap column chromatography, Mono S column chromatography, and Superose 12 gel filtration [Nieto-Dominguez 2015]
Names used in Talaromyces amestolkiae: beta-xylosidase [Nieto-Dominguez 2015]; BxTW1 [Nieto-Dominguez 2015]

Protein in uncultured rumen bacterium: G3BJX3, G3BJX4 (G3BJX3: Rubg3A, together with Rubg3B, beta-glucosidase/xylosidase activity, EC 3.2.1.37 and 3.2.1.74; isolated from rumen from a yak rumen metagenomic library, chinese yak, Bos grunniens; G3BJX4: Rubg3B, together with Rubg3A, beta-glucosidase/xylosidase activity, EC 3.2.1.37 and 3.2.1.74; isolated from rumen from a yak rumen metagenomic library, chinese yak, Bos grunniens) [Bao 2012]; bgx1 (D3VYD8) (RuBGX1, beta-glucosidase/xylosidase activity, EC 3.2.1.37 and 3.2.1.21, three catalytic amino acids of RuBGX1 are identified , as D272 is the catalytic nucleophile, and E167 and E481 are the catalytic acids; isolated from rumen from a yak rumen metagenomic library, chinese yak, Bos grunniens) [Zhou 2012b]
Substrates and products in uncultured rumen bacterium: 4-nitrophenyl beta-D-xylopyranoside + H2O -> 4-nitrophenol + D-xylose (15.7% relative activity compared to the beta-glucosidase activity with 4-nitrophenyl beta-D-glucopyranoside as substrate) [Bao 2012]; 4-nitrophenyl beta-D-xylopyranoside + H2O -> 4-nitrophenol + D-xylose (21.1% relative activity compared to the beta-glucosidase activity with 4-nitrophenyl beta-D-glucopyranoside as substrate) [Bao 2012]; RuBG3A or RuBG3B alone do not release any reducing sugars from xylan. The addition of each enzyme into the reaction mixture of xylanase XynR8 improves the liberation of reducing sugars. The addition of RuBG3A with an activity ratio of 10:1 (xylosidase/xylanase) increases the liberation to 218% of that in the presence of XynR8 alone [Bao 2012]; RuBG3A or RuBG3B alone do not release any reducing sugars from xylan. The addition of each enzyme into the reaction mixture of xylanase XynR8 improves the liberation of reducing sugars. The addition of RuBG3B with an activity ratio of 5:1 (xylosidase/xylanase) increases the liberation to 169% of that in the presence of XynR8 alone. RuBG3B shows no synergism with xylanase XynR8 at the optimal pH 7.5, but at pH 5.5, indicating that RuBG3B may have different pH preferences between aryl xylosidic substrate 4-nitrophenyl-beta-D-xylopyranoside and xylooligisaccharide xylan [Bao 2012]; xylobiose + H2O -> 2 D-xylose [Bao 2012]; 4-nitrophenyl beta-D-xylopyranoside + H2O -> 4-nitrophenol + D-xylose (29% of its beta-glucosidase activity against p-nitrophenyl-beta-D-glucopyranoside) [Zhou 2012b]; the hydrolysis of xylooligosaccharide substrates is investigated using an endoxylanase-coupled assay, functions synergistically to promote the degradation of hemicellulosic xylans [Zhou 2012b]
Metals and ions in uncultured rumen bacterium: CaCl2 (5 mM, 92.8% activity compared to activity without addition of MgCl2, 1.25 mM 4-nitrophenyl beta-D-xylopyranoside as substrate, pH 4.6, 42°C) [Bao 2012]; CaCl2 (5 mM, 99% activity compared to activity without addition of MgCl2, 1.25 mM 4-nitrophenyl beta-D-xylopyranoside as substrate, pH 4.6, 40°C) [Bao 2012]; CoCl2 (5 mM, 89.1% activity compared to activity without addition of MgCl2, 1.25 mM 4-nitrophenyl beta-D-xylopyranoside as substrate, pH 4.6, 40°C) [Bao 2012]; CoCl2 (5 mM, 91.3% activity compared to activity without addition of MgCl2, 1.25 mM 4-nitrophenyl beta-D-xylopyranoside as substrate, pH 4.6, 42°C) [Bao 2012]; CuCl2 (5 mM, 87.8% activity compared to activity without addition of MgCl2, 1.25 mM 4-nitrophenyl beta-D-xylopyranoside as substrate, pH 4.6, 40°C) [Bao 2012]; CuCl2 (5 mM, 96.4% activity compared to activity without addition of MgCl2, 1.25 mM 4-nitrophenyl beta-D-xylopyranoside as substrate, pH 4.6, 42°C) [Bao 2012]; D-fructose (5 mM, 76.8% activity compared to activity without addition of MgCl2, 1.25 mM 4-nitrophenyl beta-D-xylopyranoside as substrate, pH 4.6, 42°C) [Bao 2012]; D-fructose (5 mM, 86.6% activity compared to activity without addition of MgCl2, 1.25 mM 4-nitrophenyl beta-D-xylopyranoside as substrate, pH 4.6, 40°C) [Bao 2012]; D-glucose (5 mM, 4.3% activity compared to activity without addition of MgCl2, 1.25 mM 4-nitrophenyl beta-D-xylopyranoside as substrate, pH 4.6, 40°C) [Bao 2012]; D-glucose (5 mM, 54.4% activity compared to activity without addition of MgCl2, 1.25 mM 4-nitrophenyl beta-D-xylopyranoside as substrate, pH 4.6, 42°C) [Bao 2012]; D-xylose (5 mM, 81.8% activity compared to activity without addition of MgCl2, 1.25 mM 4-nitrophenyl beta-D-xylopyranoside as substrate, pH 4.6, 40°C) [Bao 2012]; D-xylose (5 mM, 97.4% activity compared to activity without addition of MgCl2, 1.25 mM 4-nitrophenyl beta-D-xylopyranoside as substrate, pH 4.6, 42°C) [Bao 2012]; MgCl2 (5 mM, 87.6% activity compared to activity without addition of MgCl2, 1.25 mM 4-nitrophenyl beta-D-xylopyranoside as substrate, pH 4.6, 42°C) [Bao 2012]; MgCl2 (5 mM, 94.8% activity compared to activity without addition of MgCl2, 1.25 mM 4-nitrophenyl beta-D-xylopyranoside as substrate, pH 4.6, 40°C) [Bao 2012]; MnCl2 (5 mM, 93.2% activity compared to activity without addition of MgCl2, 1.25 mM 4-nitrophenyl beta-D-xylopyranoside as substrate, pH 4.6, 42°C) [Bao 2012]; MnCl2 (5 mM, 98.5% activity compared to activity without addition of MgCl2, 1.25 mM 4-nitrophenyl beta-D-xylopyranoside as substrate, pH 4.6, 40°C) [Bao 2012]
Metals and ions in uncultured rumen bacterium: NiCl2 (5 mM, 96.3% activity compared to activity without addition of MgCl2, 1.25 mM 4-nitrophenyl beta-D-xylopyranoside as substrate, pH 4.6, 42°C) [Bao 2012]; NiCl2 (5 mM, 98.5% activity compared to activity without addition of MgCl2, 1.25 mM 4-nitrophenyl beta-D-xylopyranoside as substrate, pH 4.6, 40°C) [Bao 2012]; ZnSO4 (5 mM, 101.1% activity compared to activity without addition of MgCl2, 1.25 mM 4-nitrophenyl beta-D-xylopyranoside as substrate, pH 4.6, 40°C) [Bao 2012]; ZnSO4 (5 mM, 99.1% activity compared to activity without addition of MgCl2, 1.25 mM 4-nitrophenyl beta-D-xylopyranoside as substrate, pH 4.6, 42°C) [Bao 2012]
Activators (+) in uncultured rumen bacterium: ethanol (5% (v/v), 316.9% activity compared to activity without addition of ethanol, 1.25 mM 4-nitrophenyl-beta-D-xylopyranoside as substrate, pH 4.6, 42°C) [Bao 2012]; methanol (5% (v/v), 167% activity compared to activity without addition of methanol, 1.25 mM 4-nitrophenyl-beta-D-xylopyranoside as substrate, pH 4.6, 42°C) [Bao 2012]
KM in uncultured rumen bacterium: 0.1317 mM for 4-nitrophenyl beta-D-xylopyranoside (pH 4.6, 42°C) [Bao 2012]; 65 mM for 4-nitrophenyl beta-D-xylopyranoside (pH 4.6, 40°C) [Bao 2012]; 0.03 mM for 4-nitrophenyl beta-D-xylopyranoside (pH 6.0, 50°C, compared to KM-value: 0.164 mM for 4-nitrophenyl-beta-D-glucopyranoside of the beta-glucosidase activity, suggesting that RuBGX1 prefers 4-nitrophenyl-beta-D-xylopyranoside substrate) [Zhou 2012b]
kcat in uncultured rumen bacterium: 17 s-1 for 4-nitrophenyl beta-D-xylopyranoside (pH 4.6, 42°C) [Bao 2012]; 135 s-1 for 4-nitrophenyl beta-D-xylopyranoside (pH 4.6, 40°C) [Bao 2012]
kcat/KM in uncultured rumen bacterium: 2084 mM-1 s-1 for 4-nitrophenyl beta-D-xylopyranoside (pH 4.6, 40°C) [Bao 2012]; 54080 mM-1 s-1 for 4-nitrophenyl beta-D-xylopyranoside (pH 4.6, 42°C) [Bao 2012]
Specific activity in uncultured rumen bacterium: 5.5 µmol/min/mg (4-nitrophenyl beta-D-xylopyranoside as substrate, pH 4.6, 40°C) [Bao 2012]; 12.1 µmol/min/mg (4-nitrophenyl beta-D-xylopyranoside as substrate, pH 4.6, 42°C) [Bao 2012]
Function in uncultured rumen bacterium: physiological function (RuBG3A or RuBG3B alone do not release any reducing sugars from xylan. The addition of each enzyme into the reaction mixture of xylanase XynR8 improves the liberation of reducing sugars. The addition of RuBG3A with an activity ratio of 10:1 (xylosidase/xylanase) increases the liberation to 218% of that in the presence of XynR8 alone) [Bao 2012]; physiological function (RuBG3A or RuBG3B alone do not release any reducing sugars from xylan. The addition of each enzyme into the reaction mixture of xylanase XynR8 improves the liberation of reducing sugars. The addition of RuBG3B with an activity ratio of 5:1 (xylosidase/xylanase) increases the liberation to 169% of that in the presence of XynR8 alone. RuBG3B shows no synergism with xylanase XynR8 at the optimal pH 7.5, but at pH 5.5, indicating that RuBG3B may have different pH preferences between aryl xylosidic substrate 4-nitrophenyl-beta-D-xylopyranoside and xylooligisaccharide xylan) [Bao 2012]
Source tissue in uncultured rumen bacterium: isolated from rumen from a yak rumen metagenomic library, chinese yak, Bos grunniens [Bao 2012, Zhou 2012b]
Molecular weight in uncultured rumen bacterium: 80000 Da (purified RuBGX1-6His) [Zhou 2012b]
pH optimum in uncultured rumen bacterium: 4.6 (assay at) [Bao 2012]; 5.5 (optimal, with 4-nitrophenyl beta-D-xylopyranoside as substrate) [Bao 2012]; 7.5 (optimal, with 4-nitrophenyl beta-D-xylopyranoside as substrate) [Bao 2012]; 6 (assay at) [Zhou 2012b]
Temperature optimum in uncultured rumen bacterium: 35 °C (optimal, with 4-nitrophenyl-beta-D-xylopyranoside as substrate) [Bao 2012]; 40 °C (assay at) [Bao 2012]; 40 °C (optimal, with 4-nitrophenyl-beta-D-xylopyranoside) [Bao 2012]; 42 °C (assay at) [Bao 2012]; 45 °C (assay at) [Zhou 2012b]
Organic solvents in uncultured rumen bacterium: Ethanol (5% (v/v), 112.7% activity compared to activity without addition of ethanol, 1.25 mM 4-nitrophenyl-beta-D-xylopyranoside as substrate, pH 4.6, 40°C) [Bao 2012]; Ethanol (5% (v/v), 316.9% activity compared to activity without addition of ethanol, 1.25 mM 4-nitrophenyl-beta-D-xylopyranoside as substrate, pH 4.6, 42°C) [Bao 2012]; Methanol (5% (v/v), 167% activity compared to activity without addition of methanol, 1.25 mM 4-nitrophenyl-beta-D-xylopyranoside as substrate, pH 4.6, 42°C) [Bao 2012]; Methanol (5% (v/v), 94.3% activity compared to activity without addition of methanol, 1.25 mM 4-nitrophenyl-beta-D-xylopyranoside as substrate, pH 4.6, 40°C) [Bao 2012]
Crystal structure in uncultured rumen bacterium: molecular docking studies for the enzyme with the substrates xylobiose and 4-nitrophenyl-beta-D-xylopyranoside. The essential catalytic residues of RuBG3A are D297 and E499. Besides D113, K218, H219, and R185 also form hydrogen bonds with substrates and are condervative. The active center for beta-glucosidic and beta-xylosidic substrates are the same and the bifunctional activity should come from one functional domain. RuBG3A and RuBG3B exhibit higher scores in the docking analysis against 4-nitrophenyl-beta-D-glucopyranoside than against 4-nitrophenyl-beta-D-xylopyranoside, indicating a larger affinity between the enzymes and 4-nitrophenyl-beta-D-glucopyranoside, which is consistent with the kinetic parameters [Bao 2012]; molecular docking studies for the enzyme with the substrates xylobiose and 4-nitrophenyl-beta-D-xylopyranoside. The essential catalytic residues of RuBG3B are D272 and E481. Besides D88, K193, H194, and R160 also form hydrogen bonds with substrates and are condervative. The active center for beta-glucosidic and beta-xylosidic substrates are the same and the bifunctional activity should come from one functional domain. RuBG3A and RuBG3B exhibit higher scores in the docking analysis against 4-nitrophenyl-beta-D-glucopyranoside than against 4-nitrophenyl-beta-D-xylopyranoside, indicating a larger affinity between the enzymes and 4-nitrophenyl-beta-D-glucopyranoside, which is consistent with the kinetic parameters [Bao 2012]
Cloning in uncultured rumen bacterium: expressed in Escherichia coli and purified [Bao 2012]
Purification in uncultured rumen bacterium: recombinant enzyme [Bao 2012]
Application in uncultured rumen bacterium: biotechnology (the bifunctional beta-glucosidase/xylosidase can be used in simultaneous saccharification of cellulose ans xylan into fermenantable glucose and xylose) [Zhou 2012b]
Names used in uncultured rumen bacterium: beta-glucosidase/xylosidase (bifunctional, belongs to to the glycoside hydrolase 3 familiy, GH3) [Bao 2012]; beta-xylosidase [Bao 2012, Zhou 2012b]; Rubg3A (gene name, together with Rubg3B, beta-glucosidase/xylosidase activity, EC 3.2.1.37 and 3.2.1.74) [Bao 2012]; Rubg3B (gene name, together with Rubg3A, beta-glucosidase/xylosidase activity, EC 3.2.1.37 and 3.2.1.74) [Bao 2012]; bifunctional beta-glucosidase/xylosidase (belongs to glycosyl hydrolase family 3, GH3) [Zhou 2012b]; RuBGX1 (gene name, beta-glucosidase/xylosidase activity, EC 3.2.1.37 and 3.2.1.21) [Zhou 2012b]

Protein in Aspergillus nidulans: studied in [Kumar 1996, Matsuo 1988, Matsuo 1984b]
Natural substrates and products in Aspergillus nidulans: xylo-oligosaccharides + H2O -> beta-D-xylose + ? (derived from xylan) [Kumar 1996]; xylobiose + H2O -> beta-D-xylose + D-xylose (90% degradation within 6 to 9 h) [Kumar 1996]; xylobiose + H2O -> beta-D-xylose + D-xylose [Matsuo 1988, Matsuo 1984b]
Substrates and products in Aspergillus nidulans: p-nitrophenyl beta-D-xylopyranoside + H2O -> p-nitrophenol + beta-D-xylopyranose [Kumar 1996]; xylotetraose + H2O -> xylotriose + beta-D-xylose (20-30% degradation after 16 h) [Kumar 1996]; xylotriose + H2O -> beta-D-xylose + xylobiose (70-80% degradation after 16 h) [Kumar 1996]; benzyl-beta-D-xyloside + H2O -> phenol + beta-D-xylose (low activity) [Matsuo 1988]; butyl-beta-D-xyloside -> butanol + beta-D-xylose (low activity) [Matsuo 1988]; cyclohexyl-beta-D-xyloside + H2O -> cyclohexanol + beta-D-xylose (low activity) [Matsuo 1988]; o-nitrophenyl-beta-D-xyloside + H2O -> o-nitrophenol + beta-D-xylose [Matsuo 1988, Matsuo 1984b]; p-nitrophenyl beta-D-xyloside + H2O -> p-nitrophenol + beta-D-xylose [Matsuo 1988, Matsuo 1984b]; o-chlorophenyl beta-D-xyloside + H2O -> o-chlorophenol + beta-D-xylose [Matsuo 1984b]; o-methoxyphenyl beta-D-xyloside -> o-methoxyphenol + beta-D-xylose [Matsuo 1984b]; o-methylphenyl beta-D-xyloside + H2O -> o-methylphenol + beta-D-xylose [Matsuo 1984b]; p-chlorophenyl beta-D-xyloside + H2O -> p-chlorophenol + beta-D-xylose [Matsuo 1984b]; p-methoxyphenyl beta-D-xyloside + H2O -> p-methoxyphenol + beta-D-xylose [Matsuo 1984b]; p-methylphenyl beta-D-xyloside + H2O -> p-methylphenol + beta-D-xylose [Matsuo 1984b]; phenyl beta-D-xyloside + H2O -> phenol + beta-D-xylose (with retention of configuration) [Matsuo 1984b]; xylopentaose + H2O -> beta-D-xylose + ? [Matsuo 1984b]; xylotetraose + H2O -> xylotriose + beta-D-xylose [Matsuo 1984b]; xylotriose + H2O -> beta-D-xylose + xylobiose [Matsuo 1984b]
Metals and ions in Aspergillus nidulans: Ca2+ (slight stimulation) [Kumar 1996]; Co2+ (slightly stimulating) [Kumar 1996]; Mg2+ (slight stimulation) [Kumar 1996]
Activators (+) in Aspergillus nidulans: cysteine (30% stimulation) [Kumar 1996]; dithiothreitol (30% stimulation) [Kumar 1996]; EDTA (30% stimulation) [Kumar 1996]
Inhibitors (-) in Aspergillus nidulans: Ag+ (strong inhibition) [Kumar 1996]; Cu2+ (strong inhibition) [Kumar 1996]; Fe2+ (some inhibition) [Kumar 1996]; Hg2+ (strong inhibition) [Kumar 1996]; SDS (some inhibition) [Kumar 1996]; Zn2+ (some inhibition) [Kumar 1996]; Hg2+ (complete inhibition) [Matsuo 1988]; N-bromosuccinimide (complete inhibition at 1 mM) [Matsuo 1988, Matsuo 1984b]; p-chloromercuribenzoate (strong inhibition) [Matsuo 1988, Matsuo 1984b]; SDS (complete inhibition) [Matsuo 1988]; Hg2+ (strong inhibition at 1 mM) [Matsuo 1984b]; SDS (strong inhibition at 1 mM) [Matsuo 1984b]
KM in Aspergillus nidulans: 1.1 mM for p-nitrophenyl beta-D-xylopyranoside [Kumar 1996]
Specific activity in Aspergillus nidulans: 107.1 µmol/min/mg [Kumar 1996]; 62.9 µmol/min/mg [Matsuo 1988, Matsuo 1984b]
Localisation in Aspergillus nidulans: cell bound [Kumar 1996]; extracellular [Matsuo 1988, Matsuo 1984b]
Source tissue in Aspergillus nidulans: mycelium (greatest level of enzyme in arabinose or xylose media) [Kumar 1996]; cell culture [Matsuo 1988, Matsuo 1984b]
Post-translational modification in Aspergillus nidulans: glycoprotein (4% carbohydrate moiety) [Matsuo 1988, Matsuo 1984b]
Subunits in Aspergillus nidulans: dimer (2 * 85000-95000, SDS-PAGE) [Kumar 1996]; dimer (2 * 116000, SDS-PAGE) [Matsuo 1988, Matsuo 1984b]
Molecular weight in Aspergillus nidulans: 180000 Da (gel filtration) [Kumar 1996]; 116000 Da (2 * 116000, SDS-PAGE) [Matsuo 1988, Matsuo 1984b]; 240000 Da (gel filtration, SDS-PAGE) [Matsuo 1988, Matsuo 1984b]
pH optimum in Aspergillus nidulans: 5 [Kumar 1996]; 4.5-5 [Matsuo 1988, Matsuo 1984b]
Temperature optimum in Aspergillus nidulans: 50 °C [Kumar 1996]; 55 °C [Matsuo 1988, Matsuo 1984b]
pH stability in Aspergillus nidulans: 4-6 (stable up to 8 h at room temperature) [Kumar 1996]; 4.5-5 (stable for 30 min at 50°C) [Matsuo 1988, Matsuo 1984b]
Thermal stability in Aspergillus nidulans: 40-45 °C (stable up to 8 h, quite unstable above) [Kumar 1996]; 50 °C (stable up to) [Matsuo 1988, Matsuo 1984b]
Stability in Aspergillus nidulans: at optimal temperature inactivated within 4-6 h [Kumar 1996]
Purification in Aspergillus nidulans: to homogeneity, 3step chromatography techniques [Kumar 1996]; to homogeneity by chromatography, electrofocusing [Matsuo 1988, Matsuo 1984b]

Protein in Trichoderma viride: studied in [Matsuo 1988, Matsuo 1984a]; three isoforms [John 1988]
Natural substrates and products in Trichoderma viride: xylobiose + H2O -> beta-D-xylose + D-xylose [Matsuo 1988, Matsuo 1984a]; xylan + H2O -> beta-D-xylose + ? (limited capability to produce xylose due to synergistic action of xylanase and beta-xylosidase, synergistic action also needed for libration of acidic substituents) [John 1988]; xylo-oligosaccharides + H2O -> beta-D-xylose + ? (smaller xylooligosaccharides from 2-5mers less rapidly hydrolyzed) [John 1988]
Substrates and products in Trichoderma viride: butyl-beta-D-xyloside -> butanol + beta-D-xylose (low activity) [Matsuo 1988]; cyclohexyl-beta-D-xyloside + H2O -> cyclohexanol + beta-D-xylose (low activity) [Matsuo 1988]; methyl-beta-D-xyloside + H2O -> beta-D-xylose + methanol (very low activity) [Matsuo 1988]; methyl-beta-D-xyloside + H2O -> ? (very low activity) [Matsuo 1988]; o-nitrophenyl-beta-D-xyloside + H2O -> o-nitrophenol + beta-D-xylose [Matsuo 1988, Matsuo 1984a]; p-nitrophenyl beta-D-xyloside + H2O -> p-nitrophenol + beta-D-xylose [Matsuo 1988, Matsuo 1984a]; p-nitrophenyl beta-D-xylopyranoside + H2O -> p-nitrophenol + beta-D-xylopyranose [John 1988]; xyloheptaose + H2O -> beta-D-xylose + ? [John 1988]; xylohexaose + H2O -> beta-D-xylose + ? [John 1988]; xylooctaose + H2O -> beta-D-xylose + ? [John 1988]; o-chlorophenyl beta-D-xyloside + H2O -> o-chlorophenol + beta-D-xylose [Matsuo 1984a]; o-methoxyphenyl beta-D-xyloside -> o-methoxyphenol + beta-D-xylose [Matsuo 1984a]; o-methylphenyl beta-D-xyloside + H2O -> o-methylphenol + beta-D-xylose [Matsuo 1984a]; p-methoxyphenyl beta-D-xyloside + H2O -> p-methoxyphenol + beta-D-xylose [Matsuo 1984a]; p-methylphenyl beta-D-xyloside + H2O -> p-methylphenol + beta-D-xylose [Matsuo 1984a]; phenyl beta-D-xyloside + H2O -> phenol + beta-D-xylose (with retention of configuration) [Matsuo 1984a]; xylopentaose + H2O -> beta-D-xylose + ? [Matsuo 1984a]; xylotetraose + H2O -> xylotriose + beta-D-xylose [Matsuo 1984a]; xylotriose + H2O -> beta-D-xylose + xylobiose [Matsuo 1984a]
Metals and ions in Trichoderma viride: Fe2+ (stimulation at 1 mM) [John 1988]; Mn2+ (stimulation at 1 mM) [John 1988]
Inhibitors (-) in Trichoderma viride: Hg2+ (strong inhibition) [Matsuo 1988]; N-bromosuccinimide (strong inhibition) [Matsuo 1988]; beta-D-xylose (60% inhibition at 10 mM) [John 1988]; glucose (16% inhibition at 10 mM) [John 1988]; Hg2+ (strong inhibition at 0.1 mM) [John 1988]; methyl-beta-D-xylopyranoside (34% inhibition at 10 mM) [John 1988]; Hg2+ (strong inhibition at 1 mM) [Matsuo 1984a]; N-bromosuccinimide (strong inhibition at 1 mM) [Matsuo 1984a]
KM in Trichoderma viride: 0.08 mM for p-nitrophenyl beta-D-xylopyranoside [John 1988]; 5 mM for p-nitrophenyl beta-D-xylopyranoside [John 1988]
Specific activity in Trichoderma viride: 10.8 µmol/min/mg [Matsuo 1988, Matsuo 1984a]; 2.4 µmol/min/mg [John 1988]; 28.2 µmol/min/mg [John 1988]
Localisation in Trichoderma viride: extracellular [Matsuo 1988, John 1988, Matsuo 1984a]
Source tissue in Trichoderma viride: cell culture [Matsuo 1988, John 1988, Matsuo 1984a]
Post-translational modification in Trichoderma viride: glycoprotein (4.5% carbohydrate moiety) [Matsuo 1988, Matsuo 1984a]; glycoprotein (25% carbohydrate moiety) [John 1988]
Subunits in Trichoderma viride: monomer (1 * 101000-102000, SDS-PAGE, gel filtration) [Matsuo 1988, Matsuo 1984a]; dimer (2 * 50000, SDS-PAGE) [John 1988]
Molecular weight in Trichoderma viride: 101000-102000 Da (SDS-PAGE, gel filtration) [Matsuo 1988, Matsuo 1984a]; 50000 Da (2 * 50000, SDS-PAGE) [John 1988]; 100000 Da (gel filtration) [John 1988]
pH optimum in Trichoderma viride: 3.5 [Matsuo 1988]; 4.5 [John 1988, Matsuo 1984a]
Temperature optimum in Trichoderma viride: 55 °C [Matsuo 1988, Matsuo 1984a]; 70 °C [John 1988]
pH stability in Trichoderma viride: 3-4 (stable for 30 min at 50°C) [Matsuo 1988, Matsuo 1984a]; 3.5-7.5 [John 1988]
Thermal stability in Trichoderma viride: 55 °C (stable up to) [Matsuo 1988, Matsuo 1984a]; 70 °C (70% activity after 1 h) [John 1988]; 80 °C (rapidly inactivated above) [John 1988]
Purification in Trichoderma viride: to homogeneity by chromatography and isoelectric focusing [Matsuo 1988, Matsuo 1984a]; to homogeneity by 2step chromatography [John 1988]
Names used in Trichoderma viride: beta-D-xyloside xylohydrolase [John 1988]

References:
[Kumar 1996] Kumar, S.; Ramon, D. Purification and regulation of the synthesis of a beta-xylosidse from Aspergillus nidulans (1996), FEMS Microbiol. Lett., 135, 287-293.
[Win 1988] Win, M.; Kamiyama, Y.; Matsuo, M.; Yasui, T. Transxylosylation products of xylobiose by beta-xylosidase-1 from Penicillium wortmanni IFO 7237 (1988), Agric. Biol. Chem., 52, 1151-1158.
[Matsuo 1988] Matsuo, M.; Yasui, T. beta-Xylosidases of several fungi (1988), Methods Enzymol., 160, 684-694.
[John 1988] John, M.; Schmidt, J. Xylanases and beta-xylosidase of Trichoderma lignorum (1988), Methods Enzymol., 160, 662-671.
[Matsuo 1987] Matsuo, M.; Fujie, A.; Win, M.; Yasui, T. Four types of beta-xylosidases from Penicillium wortmanni IFO 7237 (1987), Agric. Biol. Chem., 51, 2367-2379.
[Matsuo 1984a] Matsuo, M.; Yasui, T. Purification and some properties of beta-xylosidase from Trichoderma viride (1984), Agric. Biol. Chem., 48, 1845-1852.
[Matsuo 1984b] Matsuo, M.; Yasui, T. Purification and some properties of beta-xylosidase from Eimericella nidulans (1984), Agric. Biol. Chem., 48, 1853-1860.
[Claeyssens 1978] Claeyssens, F.D.; Van Beeumen, J.; De Bruyne, C.K. Purification and properties of beta-xylosidase from Penicillium wortmanni (1978), Can. J. Biochem., 56, 43-50.
[Bao 2012] Bao, L.; Huang, Q.; Chang, L.; Sun, Q.; Zhou, J.; Lu, H. Cloning and characterization of two beta-glucosidase/xylosidase enzymes from yak rumen metagenome (2012), Appl. Biochem. Biotechnol., 166, 72-86.
[Zhou 2012b] Zhou, J.; Bao, L.; Chang, L.; Liu, Z.; You, C.; Lu, H. beta-Xylosidase activity of a GH3 glucosidase/xylosidase from yak rumen metagenome promotes the enzymatic degradation of hemicellulosic xylans (2012), Lett. Appl. Microbiol., 54, 79-87.
[Nieto-Dominguez 2015] Nieto-Dominguez, M.; de Eugenio, L.I.; Barriuso, J.; Prieto, A.; Fernandez de Toro, B.; Canales-Mayordomo, A.; Martinez, M.J. Novel pH-stable glycoside hydrolase family 3 beta-xylosidase from Talaromyces amestolkiae an enzyme displaying regioselective transxylosylation (2015), Appl. Environ. Microbiol., 81, 6380-6392 .